RXRA (retinoid X receptor alpha)
Homo sapiens, HTRIdb

Content: experimentally verified transcription factor binding to human genes, grouped by technique and paper

Chromatin Immunoprecipitation, PMID 17433303 (1):
- PLD1 (phospholipase D1)

Chromatin Immunoprecipitation, PMID 19279407 (1):
- GPRC5A (G protein-coupled receptor class C group 5 member A)

Chromatin Immunoprecipitation, PMID 19433068 (1):
- APOA4 (apolipoprotein A4)

Chromatin Immunoprecipitation, PMID 19538480 (1):
PLAT

Chromatin Immunoprecipitation, PMID 20206243 (1):
- NOL7 (nucleolar protein 7)

Electrophoretic Mobility Shift Assay, PMID 11027556 (1):
HNF1A

Electrophoretic Mobility Shift Assay, PMID 11036068 (1):
- RXRA (retinoid X receptor alpha)

Electrophoretic Mobility Shift Assay, PMID 11387316 (1):
- ABCB11 (ATP binding cassette subfamily B member 11)

Electrophoretic Mobility Shift Assay, PMID 14993281 (1):
CXCR5

Electrophoretic Mobility Shift Assay, PMID 15521013 (1):
CYP1A1

Electrophoretic Mobility Shift Assay, PMID 17396233 (1):
- FABP2 (fatty acid binding protein 2)

Electrophoretic Mobility Shift Assay, PMID 18270252 (1):
HSD17B2

Electrophoretic Mobility Shift Assay, PMID 19106115 (1):
CYP7A1

Electrophoretic Mobility Shift Assay, PMID 19712670 (1):
CYP3A4
